Reaction: H2O + Angiotensin I <-> Angiotensin II + His-Leu (SABIO-RK)
MetaNetX Reaction: MNXR130736
MetaCyc Reaction: RXN-19946

Drosophila melanogaster: peptidyl-dipeptidase A (EC 3.4.15.1).
  - H2O + Angiotensin I => His-Leu + Angiotensin II; rate law Michaelis-Menten; recombinant; pH 7.5, 37 °C; Km(Angiotensin I) 3.35e-05 M, concentration(unknown compound) 5e-10 M, concentration(Angiotensin I) 3e-06 to 0.0003 M, kcat/Km(Angiotensin I) 5.3e+05 M^-1 s^-1, kcat 17.9 s^-1
Drosophila melanogaster: peptidyl-dipeptidase A (EC 3.4.15.1), Ance (Q10714). Source: Drosophila melanogaster angiotensin I-converting enzyme expressed in Pichia pastoris resembles the C domain of the mammalian homologue and does not require glycosylation for secretion and enzymic activity (PMID 8761461).
  - H2O + Angiotensin I => Angiotensin II + His-Leu
  values for wildtype, pH 7.5, 37.0 °C: Km(Angiotensin I) 3.35e-05 M, kcat(Angiotensin I) 17.9 s^-1, kcat/Km(Angiotensin I) 5.3e+05 M^-1 s^-1
  values for mutant AnCEdeltaCHO, pH 7.5, 37.0 °C: Km(Angiotensin I) 6.91e-05 M, kcat(Angiotensin I) 16.2 s^-1, kcat/Km(Angiotensin I) 1.9e+05 M^-1 s^-1
Homo sapiens: peptidyl-dipeptidase A (EC 3.4.15.1). Source: Drosophila melanogaster angiotensin I-converting enzyme expressed in Pichia pastoris resembles the C domain of the mammalian homologue and does not require glycosylation for secretion and enzymic activity (PMID 8761461).
  - Angiotensin I + H2O => His-Leu + Angiotensin II; rate law Michaelis-Menten; recombinant; pH 7.5, 37 °C; concentration(Angiotensin I) 3e-06 to 0.0003 M, concentration(unknown compound) 5e-10 M, kcat 11 s^-1, Km(Angiotensin I) 1.5e-05 M
  - H2O + Angiotensin I => His-Leu + Angiotensin II; rate law Michaelis-Menten; recombinant; pH 7.5, 37 °C; Km(Angiotensin I) 1.8e-05 M, concentration(Angiotensin I) 3e-06 to 0.0003 M, concentration(unknown compound) 5e-10 M, kcat 34 s^-1
Homo sapiens: peptidyl-dipeptidase A (EC 3.4.15.1), ACE (P12821). Source: Expression and characterization of recombinant human angiotensin I-converting enzyme. Evidence for a C-terminal transmembrane anchor and for a proteolytic processing of the secreted recombinant and plasma enzymes (PMID 1848554).
  - Angiotensin I + H2O => His-Leu + Angiotensin II; activated by NaCl; rate law Michaelis-Menten; recombinant; pH 7.5, 37 °C; kcat 40 s^-1, Km(Angiotensin I) 1.6e-05 M, concentration(NaCl) 0.05 M
  - Angiotensin I + H2O => His-Leu + Angiotensin II; tissue kidney; activated by NaCl; rate law Michaelis-Menten; pH 7.5, 37 °C; concentration(NaCl) 0.05 M, Km(Angiotensin I) 1.8e-05 M, kcat 40 s^-1
Homo sapiens: peptidyl-dipeptidase A (EC 3.4.15.1), ACE (P12821). Source: The two homologous domains of human angiotensin I-converting enzyme are both catalytically active (PMID 1851160).
  - H2O + Angiotensin I => Angiotensin II + His-Leu; rate law Michaelis-Menten; pH 7.5, 37 °C; kcat 40 s^-1, Km(Angiotensin I) 1.6e-05 M
  - Angiotensin I + H2O => Angiotensin II + His-Leu; rate law Michaelis-Menten; pH 7.5, 37 °C; Km(Angiotensin I) 1.6e-05 M
  - Angiotensin I + H2O => Angiotensin II + His-Leu
  - H2O + Angiotensin I => Angiotensin II + His-Leu
  - H2O + Angiotensin I => His-Leu + Angiotensin II; rate law Michaelis-Menten; pH 7.5, 37 °C; Km(Angiotensin I) 1.6e-05 M
  - Angiotensin I + H2O => His-Leu + Angiotensin II
  - Angiotensin I + H2O => His-Leu + Angiotensin II; activated by Cl-; rate law Activation; pH 7.5, 37 °C; concentration(Cl-) 0 to 0.04 M, concentration(unknown compound) 3.5e-11 M, Activation constant(Cl-) 0.0029 M, concentration(Angiotensin I) 1e-05 M
  - H2O + Angiotensin I => His-Leu + Angiotensin II; activated by Cl-; rate law Activation; pH 7.5, 37 °C; concentration(Cl-) 0 to 0.04 M, concentration(Angiotensin I) 1e-05 M, concentration(unknown compound) 3.5e-11 M, Activation constant(Cl-) 0.0012 M
  - H2O + Angiotensin I => His-Leu + Angiotensin II; activated by Cl-; rate law Activation; pH 7.5, 37 °C; concentration(Angiotensin I) 1e-05 M, concentration(Cl-) 0 to 0.04 M, Activation constant(Cl-) 0.0054 M, concentration(unknown compound) 3.5e-11 M
  - H2O + Angiotensin I => His-Leu + Angiotensin II; activated by Cl-
  - Angiotensin I + H2O => His-Leu + Angiotensin II; activated by Cl-
Homo sapiens: chymase (EC 3.4.21.39).
  - Angiotensin I + H2O => Angiotensin II + His-Leu; rate law Michaelis-Menten; recombinant; pH 8, 37 °C; kcat/Km(Angiotensin I) 2.08e+06 M^-1 s^-1, kcat 150 ± 19 s^-1, Km(Angiotensin I) 7.2e-05 ± 8e-06 M, concentration(Angiotensin I) 1e-06 to 0.002 M
  - Angiotensin I + H2O => His-Leu + Angiotensin II; rate law Michaelis-Menten; recombinant; pH 8, 37 °C; concentration(Angiotensin I) 1e-06 to 0.002 M, kcat 10 ± 2 s^-1, Km(Angiotensin I) 5.1e-05 ± 4e-06 M, kcat/Km(Angiotensin I) 1.96e+05 M^-1 s^-1, concentration(Heparin) 0.008334 katal l^-1
  - Angiotensin I + H2O => His-Leu + Angiotensin II; rate law Michaelis-Menten; recombinant; pH 8, 37 °C; kcat/Km(Angiotensin I) 7.21e+05 M^-1 s^-1, concentration(Heparin) 0.008334 katal l^-1, Km(Angiotensin I) 4.3e-05 ± 5e-06 M, concentration(Angiotensin I) 1e-06 to 0.002 M, kcat 31 ± 4 s^-1
  - Angiotensin I + H2O => His-Leu + Angiotensin II; rate law Michaelis-Menten; recombinant; pH 8, 37 °C; Km(Angiotensin I) 5.9e-05 ± 8e-06 M, kcat/Km(Angiotensin I) 1.56e+06 M^-1 s^-1, concentration(Heparin) 0.008334 katal l^-1, concentration(Angiotensin I) 1e-06 to 0.002 M, kcat 92 ± 9 s^-1
Homo sapiens: chymase (EC 3.4.21.39), CMA1 (P23946). Source: Multiple Determinants for theH igh Substrate Specificity of an Angiotensin II-forming Chymase from the Human Heart (PMID 1918036).
  - Angiotensin I + H2O => Angiotensin II + His-Leu; tissue heart; rate law Michaelis-Menten; pH 8, 37 °C; kcat 160 ± 20 s^-1, concentration(Angiotensin I) 1e-05 to 0.0007 M, kcat/Km(Angiotensin I) 2.7e+06 M^-1 s^-1, concentration(unknown compound) 1.08e-10 to 2.165e-09 M, Km(Angiotensin I) 6e-05 ± 6e-06 M
  - Angiotensin I + H2O => His-Leu + Angiotensin II; tissue heart; rate law Michaelis-Menten; recombinant; pH 8, 37 °C; concentration(Angiotensin I) 1e-05 to 0.0007 M, kcat 130 ± 8 s^-1, kcat/Km(Angiotensin I) 2.8e+06 M^-1 s^-1, Km(Angiotensin I) 4.6e-05 ± 1e-05 M, concentration(unknown compound) 1.08e-10 to 2.165e-09 M
  - H2O + Angiotensin I => His-Leu + Angiotensin II; tissue heart; rate law Michaelis-Menten; recombinant; pH 8, 37 °C; concentration(Angiotensin I) 1e-05 to 0.0007 M, kcat/Km(Angiotensin I) 1.9e+06 M^-1 s^-1, Km(Angiotensin I) 0.00011 ± 1e-05 M, concentration(unknown compound) 1.08e-10 to 2.165e-09 M, kcat 210 ± 10 s^-1
  - Angiotensin I + H2O => Angiotensin II + His-Leu; tissue heart; rate law Michaelis-Menten; recombinant; pH 8, 37 °C; concentration(unknown compound) 1.08e-10 to 2.165e-09 M, Km(Angiotensin I) 0.00031 ± 3e-05 M, kcat 46 ± 4 s^-1, concentration(Angiotensin I) 1e-05 to 0.0007 M, kcat/Km(Angiotensin I) 1.5e+05 M^-1 s^-1
  - H2O + Angiotensin I => Angiotensin II + His-Leu; tissue heart; inhibited by Peptide; rate law Competitive inhibition; recombinant; pH 8, 37 °C; Ki(Peptide) 0.00023 M, Km(Angiotensin I) 6e-05 ± 6e-06 M, concentration(Angiotensin I) 0.0025 M, kcat 160 ± 20 s^-1, concentration(unknown compound) 4.35e-10 M, concentration(Peptide) 1e-05 to 0.001 M
  - H2O + Angiotensin I => His-Leu + Angiotensin II; tissue heart; inhibited by Peptide; rate law Competitive inhibition; recombinant; pH 8, 37 °C; kcat 160 ± 20 s^-1, concentration(Peptide) 4e-05 to 0.003 M, concentration(Angiotensin I) 0.0025 M, concentration(unknown compound) 4.35e-10 M, Km(Angiotensin I) 6e-05 ± 6e-06 M, Ki(Peptide) 0.00064 M
  - Angiotensin I + H2O => Angiotensin II + His-Leu; tissue heart; inhibited by Peptide; rate law Competitive inhibition; recombinant; pH 8, 37 °C; kcat 160 ± 20 s^-1, Ki(Peptide) 4.6e-05 M, concentration(unknown compound) 4.35e-10 M, concentration(Peptide) 1e-05 to 0.0007 M, concentration(Angiotensin I) 0.0025 M, Km(Angiotensin I) 6e-05 ± 6e-06 M
  - Angiotensin I + H2O => His-Leu + Angiotensin II; tissue heart; rate law Michaelis-Menten; recombinant; pH 8, 37 °C; concentration(unknown compound) 1.08e-10 to 2.165e-09 M, kcat 320 ± 20 s^-1, concentration(Angiotensin I) 1e-05 to 0.0007 M, Km(Angiotensin I) 0.00019 ± 2e-05 M, kcat/Km(Angiotensin I) 1.7e+06 M^-1 s^-1
  - H2O + Angiotensin I => Angiotensin II + His-Leu; tissue heart; rate law Michaelis-Menten; recombinant; pH 8, 37 °C; concentration(unknown compound) 1.08e-10 to 2.165e-09 M, concentration(Angiotensin I) 1e-05 to 0.0007 M, Km(Angiotensin I) 0.0002 ± 2e-05 M, kcat/Km(Angiotensin I) 5.5e+05 M^-1 s^-1, kcat 110 ± 10 s^-1
  - Angiotensin I + H2O => Angiotensin II + His-Leu; tissue heart; rate law Michaelis-Menten; recombinant; pH 8, 37 °C; Km(Angiotensin I) 0.00038 ± 9e-05 M, concentration(Angiotensin I) 0.0001 to 0.002 M, concentration(unknown compound) 1.08e-10 to 2.165e-09 M, kcat/Km(Angiotensin I) 1.5e+05 M^-1 s^-1, kcat 56 ± 2 s^-1
  - Angiotensin I + H2O => His-Leu + Angiotensin II; tissue heart; rate law Competitive product inhibition; recombinant; pH 8, 37 °C; concentration(Angiotensin I) 0.0025 M, concentration(Angiotensin II) 1e-05 to 0.0005 M, concentration(unknown compound) 4.35e-10 M, kcat 160 ± 20 s^-1, Km(Angiotensin I) 6e-05 ± 6e-06 M, Ki(Angiotensin II) 2.5e-05 M
  - Angiotensin I + H2O => His-Leu + Angiotensin II; tissue heart; inhibited by Peptide; rate law Competitive inhibition; recombinant; pH 8, 37 °C; concentration(unknown compound) 4.35e-10 M, concentration(Angiotensin I) 0.0025 M, Km(Angiotensin I) 6e-05 ± 6e-06 M, kcat 160 ± 20 s^-1, Ki(Peptide) 3.7e-05 M, concentration(Peptide) 1e-05 to 0.0007 M
  - Angiotensin I + H2O => His-Leu + Angiotensin II; tissue heart; inhibited by Peptide; rate law Competitive inhibition; recombinant; pH 8, 37 °C; concentration(Peptide) 1e-05 to 0.0007 M, concentration(Angiotensin I) 0.0025 M, concentration(unknown compound) 4.35e-10 M, kcat 160 ± 20 s^-1, Km(Angiotensin I) 6e-05 ± 6e-06 M, Ki(Peptide) 5.9e-05 M
  - H2O + Angiotensin I => Angiotensin II + His-Leu; tissue heart; inhibited by Peptide; rate law Competitive inhibition; recombinant; pH 8, 37 °C; concentration(unknown compound) 4.35e-10 M, Ki(Peptide) 9.9e-05 M, concentration(Peptide) 2e-05 to 0.002 M, kcat 160 ± 20 s^-1, concentration(Angiotensin I) 0.0025 M, Km(Angiotensin I) 6e-05 ± 6e-06 M
  - Angiotensin I + H2O => Angiotensin II + His-Leu; tissue heart; inhibited by Peptide; rate law Competitive inhibition; recombinant; pH 8, 37 °C; concentration(Angiotensin I) 0.0025 M, concentration(Peptide) 2e-05 to 0.002 M, concentration(unknown compound) 4.35e-10 M, Km(Angiotensin I) 6e-05 ± 6e-06 M, kcat 160 ± 20 s^-1, Ki(Peptide) 0.0001 M
  - Angiotensin I + H2O => Angiotensin II + His-Leu; tissue heart; inhibited by Peptide; rate law Competitive inhibition; recombinant; pH 8, 37 °C; concentration(Peptide) 3e-05 to 0.003 M, Km(Angiotensin I) 6e-05 ± 6e-06 M, kcat 160 ± 20 s^-1, concentration(unknown compound) 4.35e-10 M, Ki(Peptide) 0.00062 M, concentration(Angiotensin I) 0.0025 M
  - Angiotensin I + H2O => Angiotensin II + His-Leu; tissue heart; rate law Michaelis-Menten; recombinant; pH 8, 37 °C; concentration(Angiotensin I) 1e-05 to 0.0007 M, Km(Angiotensin I) 0.00014 ± 4e-05 M, kcat/Km(Angiotensin I) 1.2e+06 M^-1 s^-1, concentration(unknown compound) 1.08e-10 to 2.165e-09 M, kcat 170 ± 30 s^-1
  - H2O + Angiotensin I => Angiotensin II + His-Leu; tissue heart; rate law Michaelis-Menten; recombinant; pH 8, 37 °C; concentration(unknown compound) 1.08e-10 to 2.165e-09 M, Km(Angiotensin I) 0.00023 ± 7e-06 M, kcat 110 ± 6 s^-1, concentration(Angiotensin I) 1e-05 to 0.0007 M, kcat/Km(Angiotensin I) 4.8e+05 M^-1 s^-1
  - H2O + Angiotensin I => Angiotensin II + His-Leu; tissue heart; rate law Michaelis-Menten; recombinant; pH 8, 37 °C; kcat/Km(Angiotensin I) 4.2e+05 M^-1 s^-1, Km(Angiotensin I) 1.8e-05 ± 7e-06 M, concentration(unknown compound) 1.08e-10 to 2.165e-09 M, concentration(Angiotensin I) 1e-05 to 0.0001 M, kcat 7.6 ± 0.1 s^-1
  - Angiotensin I + H2O => His-Leu + Angiotensin II; tissue heart; rate law Michaelis-Menten; recombinant; pH 8, 37 °C; concentration(unknown compound) 1.08e-10 to 2.165e-09 M, kcat/Km(Angiotensin I) 3.3e+05 M^-1 s^-1, kcat 56 ± 3 s^-1, Km(Angiotensin I) 0.00017 ± 1e-05 M, concentration(Angiotensin I) 1e-05 to 0.0007 M
  - H2O + Angiotensin I => Angiotensin II + His-Leu; tissue heart; inhibited by Peptide; rate law Competitive inhibition; recombinant; pH 8, 37 °C; Ki(Peptide) 2.9e-05 M, concentration(unknown compound) 4.35e-10 M, concentration(Peptide) 1e-05 to 0.0005 M, concentration(Angiotensin I) 0.0025 M, Km(Angiotensin I) 6e-05 ± 6e-06 M, kcat 160 ± 20 s^-1